Pathway figure: Pathways to Lignin Monomers.The “metabolic grid” shown in this scheme incorporates the results of recent studies suggesting previously unexpected substrate specificities for F5H and COMT (; ; )
Paper: Downregulation of Caffeic Acid 3-O-Methyltransferase and Caffeoyl CoA 3-O-Methyltransferase in Transgenic Alfalfa. Dianjing Guo, et al. Plant Cell. 2001 Jan;13(1):73-88. PMC102215, F1
Automatic matches of the figure's words to Homo sapiens gene names (unchecked): COCH, COMT, CAD

Caption: Pathways to Lignin Monomers.The “metabolic grid” shown in this scheme incorporates the results of recent studies suggesting previously unexpected substrate specificities for F5H and COMT (; ; ). The pathway in green represents the most likely set of reactions leading to G lignin, and the reactions in red represent a favored pathway to S lignin. 4CL, 4-coumarate coenzyme A ligase; CAD, cinnamyl alcohol dehydrogenase; CCR, cinnamyl coenzyme A reductase.
